Organism: Pseudomonas aeruginosa PAO1
Source: PAMDB

Reactions of these enzymes among the pathway's metabolites
1. dCDP + Adenosine triphosphate => Adenosine diphosphate + dCTP + ADP; enzyme: Nucleoside diphosphate kinase (ndk)

Proteins
Thymidylate kinase (tmk, PA2962); Cytidylate kinase (cmk, PA3163); Nucleoside diphosphate kinase (ndk, PA3807)

Metabolites
dCTP; dTTP; dCMP; dCDP; dTMP; ATP; ADP; dTDP

Pathway: pyrimidine deoxyribonucleotide phosphorylation (PWY-7197)